FUS: pathway-derived functional interactions
Reactome functional interaction network. Organism: Homo sapiens.

FUS acts on [catalysis, same complex, shared input] ACIN1, AQR, BCAS2, BUD13, BUD31, C9ORF78, CACTIN, CASC3, CCAR1, CCDC12, CDC40, CDC5L, CHERP, CRNKL1, CTNNBL1, CWC15, CWC22, CWC25, CWC27, DDX41, DDX42, DDX46, DHX16, DHX35, DHX38, DHX8, DNAJC8, EIF4A3, FAM32A, FAM50A, GPATCH1, GPKOW, HSPA8, ISY1, LENG1, MAGOH, MAGOHB, MFAP1, NKAP, NSRP1, PHF5A, PLRG1, PNN, PPIE, PPIG, PPIL1, PPIL2, PPIL3, PPIL4, PPP1R8, PPWD1, PRCC, PRKRIP1, PRPF18, PRPF19, PRPF38A, PUF60, RBM17, RBM22, RBM5, RBM8A, RBMX2, RNF113A, RNPS1, SAP18, SDE2, SF3A1, SF3A2, SF3A3, SF3B1, SF3B2, SF3B3, SF3B4, SF3B5, SF3B6, SLU7, SMNDC1, SNIP1, SNRPA1, SNRPB2, SNRPN, SNW1, STEEP1, SYF2, TCERG1, U2SURP, UBL5, UPF3B, WBP4, WDR70, XAB2, YJU2, ZMAT2, ZNF830.
FUS acts on [catalysis, shared input] CWF19L2, GCFC2, TFIP11.
FUS acts on and is acted on by [catalysis, same complex, shared input] DHX15, PQBP1, SNRPB, SNRPD1, SNRPD2, SNRPD3, SNRPE, SNRPF, SNRPG, WBP11.
FUS is acted on by [expression control] EGR1, EP300, PAX5, POU2F2, TAF1, TBP.
FUS is functionally linked, without direction, to [same complex, shared input] ALYREF, DDX23, DDX39B, DDX5, DHX9, EFTUD2, GTF2F1, GTF2F2, HTATSF1, IK, LSM2, LSM3, LSM4, LSM5, LSM6, LSM7, LSM8, LUC7L3, MTREX, NCBP1, NCBP2, POLR2A, POLR2B, POLR2C, POLR2D, POLR2E, POLR2F, POLR2G, POLR2H, POLR2I, POLR2J, POLR2K, POLR2L, PPIH, PRP4K, PRPF3, PRPF31, PRPF4, PRPF40A, PRPF6, PRPF8, RBM25, RBM39, RBM42, RBM7, SART1, SF1, SMU1, SNRNP200, SNRNP27, SNRNP40, SNRNP70, SNRPA, SNRPC, SNU13, SRRM1, SRRM2, SRRT, SUGP1, TXNL4A, U2AF1, U2AF1L4, U2AF2, USP39.
FUS is functionally linked, without direction, to [same complex] CD2BP2, CLP1, CPSF1, CPSF2, CPSF3, CPSF4, CPSF6, CPSF7, CSTF1, CSTF2, CSTF2T, CSTF3, ELAVL1, ELAVL2, FIP1L1, HNRNPA0, HNRNPA1, HNRNPA2B1, HNRNPA3, HNRNPC, HNRNPD, HNRNPF, HNRNPH1, HNRNPH2, HNRNPK, HNRNPL, HNRNPM, HNRNPR, HNRNPU, HNRNPUL1, NUDT21, PABPN1, PAPOLA, PCBP1, PCBP2, PCF11, PTBP1, RBMX, SRSF1, SRSF11, SRSF2, SRSF3, SRSF4, SRSF5, SRSF6, SRSF7, SRSF9, SYMPK, WDR33, YBX1.